TBX2-AS1 (Homo sapiens): relations recorded in Comparative Toxicogenomics Database

TBX2-AS1 is affected by Aflatoxin B2 alpha [PMID 30157460]; benzo[a]pyrene [PMID 32234424]; triclosan [PMID 30510588].